Pathway figure: Protective role of endothelial calpain knockout in lipopolysaccharide-induced acute kidney injury via attenuation of the p38-iNOS pathway and NO/ROS production
Paper: Protective role of endothelial calpain knockout in lipopolysaccharide-induced acute kidney injury via attenuation of the p38-iNOS pathway and NO/ROS production. Zhifeng Liu, et al. Exp Mol Med. 2020 Apr;52(4):702-712. PMC7210976, Fig. 6
Candidate Homo sapiens genes, from OCR of the figure and alias matching: IRF6, MAPK14, MAPK11, MAPK13, MAPK12

Caption: LPS activates p38 MAPK via calpain activation, which increases endothelial iNOS expression and NO/ROS production, which in turn leads to endothelial apoptosis through the caspase 3 pathway, thus inducing AKI in endotoxemic mice.
